Major pathways of DNA DSBs (Double-Strand Breaks)
Sickle cell disease: understanding pathophysiology, clinical features and advances in gene therapy approaches. Muhammad Taher, et al. Front Pharmacol. 2025;16(NA). PMC12411783, F2

The major pathways of DNA DSBs (Double-Strand Breaks). (A) Unprocessed DSBs can be repaired through classic nonhomologous end joining (cNHEJ) allowing the two ends of the DSB to be re-ligated. (B) DSB ends can also be processed by the MRE11-RAD50-NBS1 (MRN) complex and its interacting factors to yield short 3′ single-strand (ss)DNA overhangs. (C) The short 3′ ssDNA overhangs can then be channeled into the microhomology-mediated end joining (MMEJ) pathway. (D) Alternatively, the DSB ends can undergo further long-range resection by either EXO1 or Bloom helicase (BLM)/DNA2. These longer ssDNA overhangs are first bound by replication protein A (RPA) and can then be channeled into the (E) single-strand annealing (SSA) pathway, which is mediated by the protein RAD52. (F) Alternatively, the RPA-ssDNA can serve as a substrate for RAD51 filament assembly, allowing the resulting DNA intermediates to be directed towards repair by (G) homology repair (HR). For HR, both ssDNA and dsDNA templated homology-directed repair (HDR) pathways are shown. Abbreviations: CtIP, C-terminal binding protein interacting protein; DNA-PK, DNA-dependent protein kinase; XLF, XRCC4-like factor; XRCC4, X-ray cross complementing group 4. Taken from Xue and Greene (2021) with permission

Candidate Homo sapiens genes, from OCR of the figure and alias matching: XRCC4, LIG4, BLM, EXO1, RAD52, RAD51
